BAY-8400
Type: synthetic organic

Targets:
- ATM serine/threonine kinase [ATM] (inhibitor, inhibition; pIC50 4.7; human; PMID 34428039)
- ATR checkpoint kinase [ATR] (inhibitor, inhibition; pIC50 6.4; human; PMID 34428039)
- phosphatidylinositol-4,5-bisphosphate 3-kinase catalytic subunit beta [PIK3CB] (inhibitor, inhibition; pIC50 6.9; human; PMID 34428039)
- protein kinase, DNA-activated, catalytic subunit [PRKDC] (inhibitor, inhibition; pIC50 7.1; human; PMID 34428039)